B9 metabolism comprising the thymidylate cycle (red diagram), the methionine cycle (green diagram) and the purine biosynthesis pathway (blue diagram)
The multifaceted role of vitamin B6 in cancer: Drosophila as a model system to investigate DNA damage. Roberto Contestabile, et al. Open Biol. 2020 Mar;10(3):200034. PMC7125957, F1

Schematic of B9 metabolism comprising the thymidylate cycle (red diagram), the methionine cycle (green diagram) and the purine biosynthesis pathway (blue diagram). The enzymes involved are: dihydrofolate reductase (DHFR); thymidylate synthase (TS); serine hydroxymethyltransferase (SHMT); methylenetetrahydrofolate reductase (MTHFR); methionine synthase (MS); methionine adenosyltransferases (MAT); S-adenosylhomocysteinase (SHase); glycine cleavage system (GCS); methylenetetrahydrofolate dehydrogenase (MTHFD); 10-formyltetrahydrofolate dehydrogenase (FDH); formyltetrahydrofolate synthetase (FTHFS).

Possible Drosophila melanogaster genes, matched automatically to the figure's text: Hn, Dhfr, Ts, Shmt, rn, mat, Ms, Sh, nr, sam, adp, Fdh
Possible Homo sapiens genes, matched automatically to the figure's text: DHFR, VIT, MTHFR, HLA-DRB1
Possible Mus musculus genes, matched automatically to the figure's text: Dhfr, H20, Vit, thf, Rn, Mthfr, nr, oh
